EC 2.3.1.108: alpha-tubulin N-acetyltransferase (BRENDA) (part 2 of 2)

Protein in Mus musculus: studied in [Akella 2010, Wang 2014]; Atat1 (Q8K341) [Yang 2013, Kalebic 2013a, Kalebic 2013b, Morelli 2018, BRENDA reference 756601]
Natural substrates and products in Mus musculus: acetyl-CoA + [alpha-tubulin]-L-lysine -> CoA + [alpha-tubulin]-N6-acetyl-L-lysine (acetylation of the epsilon-amino group of Lys40) [Akella 2010]
Substrates and products in Mus musculus: recombinant GST-MEC-17 directly acetylates purified tubulin from the MEC17-KO strain in vitro [Akella 2010]; acetyl-CoA + [alpha-TAT1]-L-lysine -> CoA + [alpha-TAT1]-N6-acetyl-L-lysine (product: enzyme TAT1 acetylates itself in a regulatory mechanism that is required for effective modification of tubulin. Acetylation of multiple lysine residues on itself) [Kalebic 2013a]; acetyl-CoA + [alpha-tubulin]-L-lysine40 -> CoA + [alpha-tubulin]-N6-acetyl-L-lysine40 [Kalebic 2013a]
Cofactors in Mus musculus: acetyl-CoA [Akella 2010]
Activators (+) in Mus musculus: lipopolysaccharide (macrophages challenged by bacterial lipopolysaccharides undergo extensive microtubule acetylation) [Wang 2014]
Function in Mus musculus: evolution (MEC-17 is related to the Gcn5 histone acetyltransferases) [Akella 2010]; physiological function (the K40 residue of alpha-tubulin is important in vertebrates, MEC-17 controls the levels of microtubule acetylation in mammalian cells) [Akella 2010]; physiological function (acetylation of alpha-tubulin is up-regulated during adipogenesis, and adipocyte development is dependent on alpha-tubulin acetylation. Acetylation of alpha-tubulin is under the control of the acetyltransferase MEC-17 and deacetylases SIRT2 and HDAC6. Adipocyte development is inhibited in MEC-17-knockdown cells, but enhanced in MEC-17-overexpressing cells. Katanin, a microtubule-severing protein with enhanced activity on acetylated alpha-tubulin, is actively involved in adipogenesis) [Yang 2013]; physiological function (alphaTAT1 promotes microtubule destabilization and accelerates microtubule dynamics. This effect persists in an alphaTAT1 mutant with no acetyltransferase activity, suggesting that interaction of alphaTAT1 with microtubules is the critical factor regulating microtubule stability) [Kalebic 2013a]; physiological function (mice with a targeted deletion of Atat1 display a loss of detectable K40 alpha-tubulin acetylation across multiple tissues and in cellular structures such as cilia and axons where acetylation is normally enriched. Mice are viable and develop normally, however, the absence of Atat1 impacts upon sperm motility and male mouse fertility, and increases microtubule stability) [Kalebic 2013b]; physiological function (macrophages challenged by bacterial lipopolysaccharides undergo extensive microtubule acetylation. Suppression of lipopolysaccharide-induced microtubule acetylation by inactivating the tubulin acetyltransferase, MEC17, profoundly inhibits the induction of anti-inflammatory interlukin-10, a phenotype effectively reversed by an acetylation-mimicking alpha-tubulin mutant. Reversible microtubule acetylation is a kinase signaling modulator and a key component in the inflammatory response) [Wang 2014]; physiological function (protein p27Kip1 controls the transport of vesicles and organelles along the axon of mice cortical projection neurons in vitro. p27Kip1 stabilizes the alpha-tubulin acetyltransferase 1, thereby promoting the acetylation of microtubules. Cortical extracts isolated from P0 p27Kip1 KO mice show a reduced level of acetylated alpha-tubulin, and the protein level of Atat1 is reduced upon loss of p27Kip1) [Morelli 2018]
Function in Mus musculus: physiological function (exposure of primary mouse cortical neurons to soluble chondroitin sulfate proteoglycans and myelin-associated glycoprotein substrates causes an acute and RhoA-kinase-dependent reduction in alpha-tubulin acetylation and Atat1 protein levels, without changes to either axonal histone deacetylase-6 levels or histonedeacetylase-6 activity. The chondroitin sulfate proteoglycans and myelin-associated glycoprotein-induced reduction in Atat1 occurs primarily in the distal and middle regions of neurites and reconstitution of Atat1, either by Rho-associated kinase inhibition or lentiviral-mediated Atat1 overexpression, can restore neurite growth. Chondroitin sulfate proteoglycans and myelin-associated glycoprotein signaling decreases Atat1 levels posttranscriptionally via a Rho-associated kinase-dependent increase in Atat1 protein turnover) [BRENDA reference 756601]
Localisation in Mus musculus: microtubule (colocalization with microtubules) [Kalebic 2013a]
Source tissue in Mus musculus: 3T3-L1 cell [Yang 2013]; adipocyte (acetylation of alpha-tubulin is up-regulated during adipogenesis, and adipocyte development is dependent on alpha-tubulin acetylation) [Yang 2013]; cerebellum [Kalebic 2013a]; ganglion (dorsal root ganglion) [Kalebic 2013a]; hippocampus [Kalebic 2013a]; nervous system (strongest expression in nervous systems of embryonic and adult mice) [Kalebic 2013a]; spinal cord [Kalebic 2013a]; RAW-264.7 cell [Wang 2014]; neuron [Morelli 2018]; neuron (primary mouse cortical neuron) [BRENDA reference 756601]
Post-translational modification in Mus musculus: acetylation (enzyme catalyzes acetylation of multiple lysine residues on itself. Autoacetylation of alphaTAT1 increases its catalytic activity at microtubules) [Kalebic 2013a]
Variants in Mus musculus: G134W/G136W/L139P (loss of catalytic activity) [Kalebic 2013a]
pH optimum in Mus musculus: 8 (assay at) [Akella 2010]
Cloning in Mus musculus: expression of GST-tagged Mec-17 in Escherichia coli strain BL21 [Akella 2010]
Purification in Mus musculus: recombinant GST-tagged Mec-17 from Escherichia coli strain BL21 by glutathione affinity chromatography [Akella 2010]
Names used in Mus musculus: alpha-TAT [Akella 2010]; alpha-tubulin acetyltransferase [Akella 2010]; Mec-17 [Akella 2010]; alphaTAT1 [Kalebic 2013a]; ATAT1 [Kalebic 2013b, BRENDA reference 756601]

Protein in Chlamydomonas reinhardtii: studied in [MacRae 1997, Maruta 1986, Akella 2010]; vegetative cells [Greer 1985]
Natural substrates and products in Chlamydomonas reinhardtii: acetyl-CoA + alpha-tubulin L-lysine -> CoA + alpha-tubulin N6-acetyl-L-lysine (post-translational modification of alpha-tubulin) [MacRae 1997]; acetyl-CoA + [alpha-tubulin]-L-lysine -> CoA + [alpha-tubulin]-N6-acetyl-L-lysine (acetylation of the epsilon-amino group of Lys40) [Akella 2010]
Substrates and products in Chlamydomonas reinhardtii: acetyl-CoA + alpha-tubulin L-lysine -> CoA + alpha-tubulin N6-acetyl-L-lysine (alpha-tubulin from mouse is acetylated) [MacRae 1997]; acetyl-CoA + alpha-tubulin L-lysine -> CoA + alpha-tubulin N6-acetyl-L-lysine (alpha-tubulin from Chlamydomonas is acetylated) [MacRae 1997, Maruta 1986, Greer 1985]; acetyl-CoA + alpha-tubulin L-lysine -> CoA + alpha-tubulin N6-acetyl-L-lysine (alpha-tubulin from calf is acetylated) [Greer 1985]
Cofactors in Chlamydomonas reinhardtii: acetyl-CoA [Akella 2010]
Inhibitors (-) in Chlamydomonas reinhardtii: Ca2+ [MacRae 1997]; Ca2+ (at 1 mM, almost complete inhibition; inhibition is due to the binding of calcium to the tubulin dimer rather than to the enzyme itself) [Maruta 1986]; CoA (competitive inhibitor) [Maruta 1986]; Colchicine (at 0.001 mM is inhibitory to microtubule acetylation) [Maruta 1986]
Ki in Chlamydomonas reinhardtii: 0.008 mM for CoA (competitive inhibitor) [Maruta 1986]
KM in Chlamydomonas reinhardtii: 0.002 mM for acetyl-CoA [Maruta 1986]
Function in Chlamydomonas reinhardtii: MEC-17 sequences are absent from Chlamydomonas reinhardtii, an organism that has alphaTAT activity [Akella 2010]; physiological function (the K40 residue of alpha-tubulin is not required for survival in protists, such as Chlamydomonas) [Akella 2010]
Localisation in Chlamydomonas reinhardtii: flagellum [MacRae 1997, Maruta 1986, Greer 1985, Akella 2010]; microtubule (2fold preference for polymerized versus soluble tubulin) [MacRae 1997]; microtubule (enzyme acetylated both dimers and polymers of tubulin) [Maruta 1986]
Source tissue in Chlamydomonas reinhardtii: neuron [MacRae 1997]
Subunits in Chlamydomonas reinhardtii: dimer (2 * 67000, SDS-PAGE) [MacRae 1997, Maruta 1986]
Molecular weight in Chlamydomonas reinhardtii: 67000 Da (2 * 67000, SDS-PAGE) [MacRae 1997, Maruta 1986]; 130000 Da (gel filtration) [MacRae 1997, Maruta 1986]
pH optimum in Chlamydomonas reinhardtii: 8 (assay at) [Akella 2010]
Cloning in Chlamydomonas reinhardtii: MEC-17 sequences are absent from Chlamydomonas reinhardtii, an organism that has alphaTAT activity [Akella 2010]
Names used in Chlamydomonas reinhardtii: alpha-TAT [Akella 2010]; alpha-tubulin acetyltransferase [Akella 2010]

Protein in Danio rerio: studied in [Akella 2010]
Natural substrates and products in Danio rerio: acetyl-CoA + [alpha-tubulin]-L-lysine -> CoA + [alpha-tubulin]-N6-acetyl-L-lysine (acetylation of the epsilon-amino group of Lys40) [Akella 2010]
Cofactors in Danio rerio: acetyl-CoA [Akella 2010]
Function in Danio rerio: evolution (MEC-17 is related to the Gcn5 histone acetyltransferases) [Akella 2010]; malfunction (zebrafish embryos depleted in MEC-17 show a dramatic loss of acetyl-K40 in neurons but not in cilia. Depletion of MEC-17 in zebrafish, by injection with random sequence morpholinos or 5-bp mismatched morpholinos, produces phenotypes consistent with neuromuscular defects) [Akella 2010]; physiological function (the K40 residue of alpha-tubulin is important in vertebrates, acetyl-K40-carrying microtubules are abundant in the nervous system, including the brain, optical nerves, spinal cord, and axons of peripheral nerves. MEC-17 is required for K40 acetylation in zebrafish and normal embryonic development) [Akella 2010]
Source tissue in Danio rerio: brain [Akella 2010]; neuron (peripheral, acetyl-K40 alpha-tubulin is enriched in cilia and axons of neurons) [Akella 2010]; optic nerve [Akella 2010]; spinal cord [Akella 2010]
pH optimum in Danio rerio: 8 (assay at) [Akella 2010]
Names used in Danio rerio: alpha-TAT [Akella 2010]; alpha-tubulin acetyltransferase [Akella 2010]; Mec-17 [Akella 2010]

Protein in Tetrahymena thermophila: studied in [Akella 2010]
Natural substrates and products in Tetrahymena thermophila: acetyl-CoA + [alpha-tubulin]-L-lysine -> CoA + [alpha-tubulin]-N6-acetyl-L-lysine (acetylation of the epsilon-amino group of Lys40, in Tetrahymena, alpha-tubulin is the major if not the only substrate of MEC-17-dependent K acetylation) [Akella 2010]
Substrates and products in Tetrahymena thermophila: acetyl-CoA + [alpha-tubulin]-L-lysine -> CoA + [alpha-tubulin]-N6-acetyl-L-lysine (acetylation of the epsilon-amino group of Lys40) [Akella 2010]
Cofactors in Tetrahymena thermophila: acetyl-CoA [Akella 2010]
Function in Tetrahymena thermophila: evolution (MEC-17 is related to the Gcn5 histone acetyltransferases) [Akella 2010]; malfunction (disruption of the Tetrahymena MEC-17 gene, resulting in a marked loss of acetyl-K40 in Tetrahymena cells, phenocopies the K40R alpha-tubulin mutation and makes microtubules more labile. Overexpression of GFP-Mec17p in Tetrahymena greatly increases acetylation of microtubules) [Akella 2010]; physiological function (the K40 residue of alpha-tubulin is not required for survival in protists, such as Tetrahymena) [Akella 2010]
Expression in Tetrahymena thermophila: construction of a Mec-17 disruption mutant. The MEC-17-KO Tetrahymena cells have a normal growth rate, but theMEC-17-KOcells grow more slowly than wild type on medium with the microtubule depolymerizing compound oryzalin. Conversely, the MEC-17 KO cells grew faster than wild-type cells in medium with paclitaxel, a microtubule-stabilizing drug. This drug phenotype is consistent with an increase in dynamics of microtubules in MEC17-KO cells [Akella 2010]
pH optimum in Tetrahymena thermophila: 8 (assay at) [Akella 2010]
Names used in Tetrahymena thermophila: alpha-TAT [Akella 2010]; alpha-tubulin acetyltransferase [Akella 2010]; Mec-17 [Akella 2010]

Protein in Bos taurus: studied in [MacRae 1997, Lloyd 1994]
Natural substrates and products in Bos taurus: acetyl-CoA + alpha-tubulin L-lysine -> CoA + alpha-tubulin N6-acetyl-L-lysine [MacRae 1997, Lloyd 1994]
Substrates and products in Bos taurus: acetyl-CoA + alpha-tubulin L-lysine -> CoA + alpha-tubulin N6-acetyl-L-lysine (acetylation of the lysine residue at position 40) [Lloyd 1994]; acetyl-CoA + alpha-tubulin L-lysine -> CoA + alpha-tubulin N6-acetyl-L-lysine (alpha-tubulin from calf is acetylated) [Lloyd 1994]
KM in Bos taurus: 0.003 mM for acetyl-CoA [Lloyd 1994]
Localisation in Bos taurus: microtubule [MacRae 1997, Lloyd 1994]
Source tissue in Bos taurus: brain [MacRae 1997]; retina [MacRae 1997, Lloyd 1994]
Molecular weight in Bos taurus: 62000 Da (most prominent polypeptide, SDS-PAGE) [MacRae 1997, Lloyd 1994]
Purification in Bos taurus: partial [MacRae 1997]
Names used in Bos taurus: TAT [Lloyd 1994]

Protein in Tetrahymena sp.: gene MEC17 [Leroux 2010]
Natural substrates and products in Tetrahymena sp.: acetyl-CoA + [alpha-tubulin]-L-lysine -> CoA + [alpha-tubulin]-N6-acetyl-L-lysine [Leroux 2010]; alphaTAT/MEC-17 is a lysine acetyltransferase for tubulin and not histones [Leroux 2010]
Cofactors in Tetrahymena sp.: acetyl-CoA [Leroux 2010]
Function in Tetrahymena sp.: evolution (distribution of alphaTAT/MEC-17 across all eukaryotic clades reveals that it was present in the last eukaryotic common ancestor, which was ciliated) [Leroux 2010]; malfunction (disrupting MEC17 in Tetrahymena abolishes tubulin acetylation, but no overt defect in cilium formation or motility occurs) [Leroux 2010]
Cloning in Tetrahymena sp.: genes alphaTAT/MEC-17, phylogenetic analysis [Leroux 2010]
Names used in Tetrahymena sp.: alphaTAT [Leroux 2010]; Mec-17 [Leroux 2010]

Protein in Rattus norvegicus: studied in [Nakakura 2016]
Localisation in Rattus norvegicus: Golgi apparatus (Golgi aparatus of spermatocytes and spermatids of testis) [Nakakura 2016]
Source tissue in Rattus norvegicus: brain (third ventricle of the brain) [Nakakura 2016]; kidney (primary cilia of the renal medullary collecting duct) [Nakakura 2016]; oviduct [Nakakura 2016]; retina (primary cilia, inner and outer segments of retinal photoreceptor cells) [Nakakura 2016]; spermatid [Nakakura 2016]; spermatocyte [Nakakura 2016]; trachea (ATAT1 is distributed to the motile cilia of multiciliated cells of the trachea) [Nakakura 2016]

Protein in Bombyx mori: H9IXT4 [Zhou 2018]
Function in Bombyx mori: physiological function (overexpression in ovarian cell line BmN leads to the time-dependent induction of cell cycle arrest in theG2/M phase) [Zhou 2018]
Localisation in Bombyx mori: cytoplasm [Zhou 2018]; nucleus [Zhou 2018]
Source tissue in Bombyx mori: egg (highly expressed at the egg stage) [Zhou 2018]; head (highly expressed in the head of the fifth-instar larvae) [Zhou 2018]
Post-translational modification in Bombyx mori: acylation (enzyme can be acylated at residue K156) [Zhou 2018]
Subunits in Bombyx mori: x * 39900, calculated from sequence [Zhou 2018]

Protein in Chlorocebus aethiops: studied in [Stoner 2016]
Substrates and products in Chlorocebus aethiops: acetyl-CoA + [alpha-tubulin]-L-lysine40 -> CoA + [alpha-tubulin]-N6-acetyl-L-lysine40 [Stoner 2016]
Function in Chlorocebus aethiops: physiological function (treatment of cells with alpha-lipoic acid, leads to the hyperacetylation of alpha-tubulin residue K40 in the cytosol. The acetylation is blocked by pharmacological inhibition of mitochondrial citrate export, is dependent on the alpha-tubulin acetyltransferase Atat, and is coupled to a loss in function of the cytosolic histone deacetylase, HDAC6) [Stoner 2016]
Source tissue in Chlorocebus aethiops: COS-7 cell [Stoner 2016]

Protein in Chlamydomonas reinhardtii 21 gr: vegetative cells [Greer 1985]
Substrates and products in Chlamydomonas reinhardtii 21 gr: acetyl-CoA + alpha-tubulin L-lysine -> CoA + alpha-tubulin N6-acetyl-L-lysine (alpha-tubulin from calf is acetylated) [Greer 1985]; acetyl-CoA + alpha-tubulin L-lysine -> CoA + alpha-tubulin N6-acetyl-L-lysine (alpha-tubulin from Chlamydomonas is acetylated) [Greer 1985]

Protein in no activity in Potorous tridactylis: studied in [Shida 2010]

References:
[MacRae 1997] MacRae, T.H. Tubulin post-translational modifications (1997), Eur. J. Biochem., 244, 265-278.
[Lloyd 1994] Lloyd, R.A.; Gentleman, S.; Chader, G.J. Assay of tubulin acetyltransferase activity in subcellular tissue fractions (1994), Anal. Biochem., 216, 42-46.
[Maruta 1986] Maruta, H.; Greer, K.; Rosenbaum, J.L. The acetylation of alpha-tubulin and its relationship to the assembly and disassembly of microtubules (1986), J. Cell Biol., 103, 571-579.
[Greer 1985] Greer, K.; Maruta, H.; L'Hernault, S.W.; Rosenbaum, J.L. Alpha-tubulin acetylase activity in isolated Chlamydomonas flagella (1985), J. Cell Biol., 101, 2081-2084.
[Akella 2010] Akella, J.S.; Wloga, D.; Kim, J.; Starostina, N.G.; Lyons-Abbott, S.; Morrissette, N.S.; Dougan, S.T.; Kipreos, E.T.; Gaertig, J. MEC-17 is an alpha-tubulin acetyltransferase (2010), Nature, 467, 218-222.
[Leroux 2010] Leroux, M. Tubulin acetyltransferase discovered: ciliary role in the ancestral eukaryote expanded to neurons in metazoans (2010), Proc. Natl. Acad. Sci. USA, 107, 21238-21239.
[Shida 2010] Shida, T.; Cueva, J.G.; Xu, Z.; Goodman, M.B.; Nachury, M.V. The major alpha-tubulin K40 acetyltransferase alphaTAT1 promotes rapid ciliogenesis and efficient mechanosensation (2010), Proc. Natl. Acad. Sci. USA, 107, 21517-21522.
[Yang 2013] Yang, W.; Guo, X.; Thein, S.; Xu, F.; Sugii, S.; Baas, P.; Radda, G.; Han, W. Regulation of adipogenesis by cytoskeleton remodelling is facilitated by acetyltransferase MEC-17-dependent acetylation of alpha-tubulin (2013), Biochem. J., 449, 605-612.
[Nakakura 2016] Nakakura, T.; Suzuki, T.; Nemoto, T.; Tanaka, H.; Asano-Hoshino, A.; Arisawa, K.; Nishijima, Y.; Kiuchi, Y.; Hagiwara, H. Intracellular localization of alpha-tubulin acetyltransferase ATAT1 in rat ciliated cells (2016), Med. Mol. Morphol., 49, 133-143.
[Kalebic 2013a] Kalebic, N.; Martinez, C.; Perlas, E.; Hublitz, P.; Bilbao-Cortes, D.; Fiedorczuk, K.; Andolfo, A.; Heppenstall, P.A. Tubulin acetyltransferase alphaTAT1 destabilizes microtubules independently of its acetylation activity (2013), Mol. Cell. Biol., 33, 1114-1123.
[Kalebic 2013b] Kalebic, N.; Sorrentino, S.; Perlas, E.; Bolasco, G.; Martinez, C.; Heppenstall, P. alphaTAT1 is the major alpha-tubulin acetyltransferase in mice (2013), Nat. Commun., 4, 1962.
[Wang 2014] Wang, B.; Rao, Y.H.; Inoue, M.; Hao, R.; Lai, C.H.; Chen, D.; McDonald, S.L.; Choi, M.C.; Wang, Q.; Shinohara, M.L.; Yao, T.P. Microtubule acetylation amplifies p38 kinase signalling and anti-inflammatory IL-10 production (2014), Nat. Commun., 5, 3479.
[Zhou 2018] Zhou, H.; Cheng, X.; Xu, X.; Jiang, T.; Zhou, H.; Sheng, Q.; Nie, Z. Cloning, expression profiling, and acetylation identification of alpha-tubulin N-acetyltransferase 1 from Bombyx mori (2018), Arch. Insect Biochem. Physiol., 98, e21463 .
[Stoner 2016] Stoner, M.W.; Thapa, D.; Zhang, M.; Gibson, G.A.; Calderon, M.J.; St Croix, C.M.; Scott, I. alpha-Lipoic acid promotes alpha-tubulin hyperacetylation and blocks the turnover of mitochondria through mitophagy (2016), Biochem. J., 473, 1821-1830 .
[Morelli 2018] Morelli, G.; Even, A.; Gladwyn-Ng, I.; Le Bail, R.; Shilian, M.; Godin, J.D.; Peyre, E.; Hassan, B.A.; Besson, A.; Rigo, J.M.; Weil, M.; Brone, B.; Nguyen, L. p27Kip1 modulates axonal transport by regulating alpha-tubulin acetyltransferase 1 stability (2018), Cell Rep., 23, 2429-2442 .
[BRENDA reference 756601] BRENDA reference 756601